dihydroorotate dehydrogenase (NADP(+))
Rhea reaction RHEA:14861

Enzyme classification: EC 1.3.1.15, dihydroorotate dehydrogenase (NADP(+))
Equation: (S)-dihydroorotate + NADP(+) = orotate + NADPH + H(+)
Left side:
- (S)-dihydroorotate: CHEBI:30864; formula C5H5N2O4, charge -1; SMILES O=C1C[C@@H](C(=O)[O-])NC(=O)N1
- NADP(+) [NADP(3−)]: CHEBI:58349; formula C21H25N7O17P3, charge -3; SMILES NC(=O)c1ccc[n+]([C@@H]2O[C@H](COP(=O)([O-])OP(=O)([O-])OC[C@H]3O[C@@H](n4cnc5c(N)ncnc54)[C@H](OP(=O)([O-])[O-])[C@@H]3O)[C@@H](O)[C@H]2O)c1
Right side:
- orotate: CHEBI:30839; formula C5H3N2O4, charge -1; SMILES O=C([O-])c1cc(=O)[nH]c(=O)[nH]1
- NADPH [NADPH(4−)]: CHEBI:57783; formula C21H26N7O17P3, charge -4; SMILES NC(=O)C1=CN([C@@H]2O[C@H](COP(=O)([O-])OP(=O)([O-])OC[C@H]3O[C@@H](n4cnc5c(N)ncnc54)[C@H](OP(=O)([O-])[O-])[C@@H]3O)[C@@H](O)[C@H]2O)C=CC1
- H(+) [hydron]: CHEBI:15378; formula H, charge 1; SMILES [H+]
Reaction SMILES (left to right): O=C1C[C@@H](C(=O)[O-])NC(=O)N1.NC(=O)C1=CC=C[N+]([C@@H]2O[C@H](COP(=O)([O-])OP(=O)([O-])OC[C@H]3O[C@@H](N4C=NC5=C4N=CN=C5N)[C@H](OP(=O)([O-])[O-])[C@@H]3O)[C@@H](O)[C@H]2O)=C1>>O=C1C=C(C(=O)[O-])NC(=O)N1.NC(=O)C1=CN([C@@H]2O[C@H](COP(=O)([O-])OP(=O)([O-])OC[C@H]3O[C@@H](N4C=NC5=C4N=CN=C5N)[C@H](OP(=O)([O-])[O-])[C@@H]3O)[C@@H](O)[C@H]2O)C=CC1.[H+]
Status: approved, chemically balanced.
Gene Ontology function: GO:0050158 dihydroorotate dehydrogenase (NADP+) activity
Cross-references: MetaCyc OROTATE-REDUCTASE-NADPH-RXN; KEGG R01866
Specific form of: (S)-dihydroorotate + A = orotate + AH2 (RHEA:18073)

Literature: PMID:13923427, PMID:4380263
